# (4Z,7Z,10Z,13Z,16Z)-docosapentaenoyl-CoA:acetyl-CoA C-acyltransferase
KEGG reaction R07953

## Equation
(4Z,7Z,10Z,13Z,16Z)-Docosapentaenoyl-CoA + Acetyl-CoA <=> CoA + (6Z,9Z,12Z,15Z,18Z)-3-Oxotetracosapentaenoyl-CoA

## Compounds
  CoA (C00010, C21H36N7O16P3S)
  Acetyl-CoA (C00024, C23H38N7O17P3S)
  (4Z,7Z,10Z,13Z,16Z)-Docosapentaenoyl-CoA (C16173, C43H68N7O17P3S)
  (6Z,9Z,12Z,15Z,18Z)-3-Oxotetracosapentaenoyl-CoA (C16389, C45H70N7O18P3S)

## Substrate-product pairs
  CoA / (4Z,7Z,10Z,13Z,16Z)-Docosapentaenoyl-CoA (RC00004)
  Acetyl-CoA / (6Z,9Z,12Z,15Z,18Z)-3-Oxotetracosapentaenoyl-CoA (RC00326)
  (4Z,7Z,10Z,13Z,16Z)-Docosapentaenoyl-CoA / (6Z,9Z,12Z,15Z,18Z)-3-Oxotetracosapentaenoyl-CoA (RC02728)

## Pathways
  Biosynthesis of unsaturated fatty acids (map01040)
  Metabolic pathways (map01100)
  Fatty acid metabolism (map01212)

## Modules
  beta-Oxidation, peroxisome, VLCFA (M00861)

## Enzymes
  acetyl-CoA C-acyltransferase (EC 2.3.1.16)
  propanoyl-CoA C-acyltransferase (EC 2.3.1.176)

## Orthologs
  acetyl-CoA acyltransferase 1 (ACAA1, POT1, K07513): human ACAA1; budding yeast POT1; Arabidopsis PKT4, PKT3, KAT5
  sterol carrier protein 2 (SCP2, SCPX, K08764): human SCP2
